Differences in the expression of long noncoding RNAs at different time points in the PTSD-like syndrome rat hippocampus
Differences in the expression of long noncoding RNAs at different time points in the PTSD-like syndrome rat hippocampus. Qingzhen Liu, et al. Oncotarget. 2017 Dec 22;8(68):112460-112466. PMC5762524, F3

. Example pathway: the MAPK signalling pathway.

Text mining of the figure suggests these Homo sapiens genes: MPI, EGFR, GRB2, SRF, MOS, FLNA, JUN, ATF2, TRAF2, FAS, MEF2C, CD14, TAB2, TRAF6, ECSIT, NLK
